Organism: Leptothrix cholodnii SP-6
Source: RegPrecise 3
Regulator type: RNA regulatory element
Size: 6 genes in 2 operons
Method: comparative genomics reconstruction; positions are relative to the first gene's start codon

Regulated operons:
Operon thiC-thiO-thiS-thiG-thiDE
  Element: CTCCCGCTCCGGGGT... at -214 (score 44.3)
  thiC (Lcho_2430): Thiamin biosynthesis protein ThiC
  thiO (Lcho_2431): Glycine oxidase ThiO (EC 1.4.3.19)
  thiS (Lcho_2432): Sulfur carrier protein ThiS
  thiG (Lcho_2433): Thiazole biosynthesis protein ThiG
  thiDE (Lcho_2434): Phosphomethylpyrimidine kinase (EC 2.7.4.7) / Thiamin-phosphate pyrophosphorylase (EC 2.5.1.3)
Operon cytX
  Element: TTCCTTGCTGGGGGT... at -151 (score 50.8)
  cytX (Lcho_2203): Predicted hydroxymethylpyrimidine transporter CytX

Regulon: TPP regulon
Biological process: Thiamine biosynthesis
Effector: Thiamine pyrophosphate
Regulator family: RF00059
Regulog: TPP - Comamonadaceae
